Larocque2014 - Clostridium metabolic network reconstruction (BioModels MODEL1407050000): Glyoxylate and dicarboxylate metabolism
Organism: Clostridioides difficile 630
11 reactions.

- tartronate semialdehyde <-> hydroxypyruvate in the cytosol. hydroxypyruvate isomerase (EC 5.3.1.22), no gene assigned.
- L-serine + glyoxylate <-> glycine + hydroxypyruvate in the cytosol. L-Serine:glyoxylate aminotransferase (EC 2.6.1.45), no gene assigned.
- NAD+ + tetrahydrofolate + glycine -> CO2 + NADH + H+ + 5,10-methylenetetrahydrofolate + ammonia in the cytosol. glycine cleavage (EC 2.1.2.10), no gene assigned.
- (R)-3-Hydroxybutanoyl-CoA <-> H2O + crotonoyl-CoA in the cytosol. (3R)-3-Hydroxybutanoyl-CoA hydro-lyase (EC 4.2.1.55), no gene assigned.
- NADH + H+ + tartronate semialdehyde <-> NAD+ + D-glycerate in the cytosol. D-glycerate:NAD+ oxidoreductase (EC 1.1.1.60), no gene assigned.
- H+ + NADPH + tartronate semialdehyde <-> NADP+ + D-glycerate in the cytosol. 2-hydroxy-3-oxopropionate reductase (EC 1.1.1.60), no gene assigned.
- H2O + NAD+ + glycolaldehyde -> NADH + H+ + glycolate in the cytosol. Glycolaldehyde dehydrogenase (EC 1.2.1.21), no gene assigned.
- H+ + 6 glycolate -> 4 H2O + 2 CO2 + acetate + 2 succinate in the cytosol. glycolate fermentation, no gene assigned.
- H2O + 2-iminoacetate -> ammonia + glyoxylate in the cytosol. glycine oxidase (EC 1.4.3.19), no gene assigned.
- H2O + 10-formyl-tetrahydrofolate -> tetrahydrofolate + formate in the cytosol. 10-formyltetrahydrofolate aminohydrolase (EC 3.5.1.10), no gene assigned.
- NAD+ + formate -> CO2 + NADH + H+ in the cytosol. formate dehydrogenase (EC 1.2.1.2), no gene assigned.